myosin phosphatase
Signalling relations curated in SPIKE. Organism: Homo sapiens.
myosin II phosphatase, dephosphorylates RLC

- Complex with members: PPP1CA, PPP1R12A, PPP1R12B
- Upstream: PPP1R14A inhibits (-) myosin phosphatase by physical interaction, acting on PPP1CA [Ito 2004, PMID 15124925]
- Upstream: ROCK1 inhibits (-) myosin phosphatase by phosphorylation, acting on PPP1CA [LaMonica 2009, PMID 19306866]
- Downstream: myosin phosphatase inhibits (-) RLC (nonmuscle) by dephosphorylation, acting on MYL12A [Ito 2004, PMID 15124925]